Compound: Rhodexin A
KEGG compound C08877
Also called: Sarmentogenin 3-O-alpha-L-rhamnoside

Properties:
Formula: C29H44O9
Exact mass: 536.2985
Mol weight: 536.65

Classification:
Lipids > ST  Sterol lipids > ST01 Sterols > ST0112 Cardanolides and derivatives
Phytochemical compounds > Terpenoids > Steroids > Cardanolide
Natural toxins > Phytotoxins > Glycosides > Cardiac glycosides
Glycosides > O-glycosides > Cardiac glycosides

Cross-references:
CAS: 545-49-3
PubChem: 11070
ChEBI: 27481
LIPIDMAPS: LMST01120010
KNApSAcK: C00003634
NIKKAJI: J14.231J
